An enzyme class
Reactions measured:
- NAD+ + H2O + Acetaldehyde <-> NADH + H+ + Acetate
- NAD+ + H2O + Benzaldehyde <-> NADH + H+ + Benzoate
- NAD+ + H2O + 16-Hexadecanal <-> NADH + H+ + Palmitate
- NAD+ + Long-chain aldehyde <-> NADH + H+ + Long-chain carboxylate
- NAD+ + H2O + 1-Octanal <-> NADH + H+ + Octanoate
- NAD+ + H2O + Decanal <-> NADH + H+ + Decanoate
- NAD+ + H2O + Docosanal <-> NADH + H+ + Behenic acid
- NAD+ + H2O + Eicosanal <-> NADH + H+ + Arachidic acid
- NAD+ + H2O + Linoleyl aldehyde <-> NADH + H+ + Linoleate
- NAD+ + H2O + Hexanal <-> NADH + H+ + Hexanoate
- NAD+ + H2O + Glutaral <-> NADH + H+ + 5-Oxopentanoate
- NAD+ + H2O + Dodecanal <-> NADH + H+ + Dodecanoate
- NAD+ + H2O + Dihydrophytal <-> Unknown + NADH + H+
- NAD+ + H2O + Crotonaldehyde <-> NADH + H+ + 2-Butenoate
- NAD+ + H2O + cis-9-Hexadecanal <-> NADH + H+ + cis-9-Hexadecanoic acid
- NAD+ + H2O + cis-9-Hexadecenal <-> NADH + H+ + Palmitoleic acid
- NAD+ + H2O + Tetradecanal <-> NADH + H+ + Myristic acid
- NAD+ + H2O + Tetracosanal <-> NADH + H+ + Tetracosanoic acid
- NAD+ + H2O + Pentadecanal <-> NADH + H+ + Pentadecanoic acid
- NAD+ + H2O + Octadecanal <-> NADH + H+ + Stearate
- NAD+ + H2O + Propanal <-> NADH + H+ + Propanoate

EC 1.2.1.48, long-chain-aldehyde dehydrogenase (SABIO-RK enzyme)
Other names: long-chain-aldehyde:NAD+ oxidoreductase; long-chain aliphatic aldehyde dehydrogenase; long-chain fatty aldehyde dehydrogenase; fatty aldehyde:NAD+ oxidoreductase
Class: Oxidoreductases > Acting on the aldehyde or oxo group of donors > With NAD(+) or NADP(+) as acceptor